UBAP2L: pathway-derived functional interactions
Reactome functional interaction network. Organism: Homo sapiens.

- UBAP2L is acted on by [expression control] HSF1.